MNXR165098: reaction in the MetaNetX namespace

Reaction: diphosphate (MNXM11) + prekainate (MNXM819514) = dimethylallyl diphosphate (MNXM132) + L-glutamate (MNXM741173)
Mass and charge balanced.
EC numbers: 2.5.1

The same reaction in each source database:
- MetaCyc RXN-20850: prenyl diphosphate + L-glutamate => prekainate + diphosphate
- Rhea 67476: dimethylallyl diphosphate + L-glutamate = prekainate + diphosphate
